EC 4.1.1.22, histidine decarboxylase (SABIO-RK enzyme)
Other names: L-histidine carboxy-lyase (histamine-forming); L-histidine decarboxylase; L-histidine carboxy-lyase
Class: Lyases > Carbon-carbon lyases > carboxy-lyases

Reactions measured:
- L-Histidine <-> CO2 + Histamine
- alpha-Methylhistidine <-> CO2 + 2-(1H-Imidazol-4-yl)-1-methyl-ethylamine
- L-Dopa <-> CO2 + Dopamine